OptFlux repository model AraGEM: Naphthalene and anthracene degradation
Organism: Arabidopsis thaliana
5 reactions and 64 genes.

- Phenylboronic acid + Oxygen_c -> Phenol + H2O_c in the cytosol. CYP78A8 (cytochrome P450, family 78, subfamily A, polypeptide 8); oxygen binding (EC 1.14.-.-), encoded by CYP78A8 or CYP86A4 or CYP77B1 or CYP71A18 or CYP71B28 or CYP71B29 or CYP78A5 or CYP71A12 or CYP71A13 or CYP71B16 or CYP71B17 or CYP71B19 or CYP71B21 or CYP71B22 or CYP71B23 or CYP71B3 or CYP71B24 or CYP71B25 or CYP71B4 or CYP71B26 or CYP71B34 or CYP71B35 or CYP71B36 or PAD3 or CYP71B38 or BT2 or CYP76G1 or CYP71B5 or CYP71B30P or CYP71B31 or CYP94D2 or CYP71A19 or CYP71A20 or CYP705A2 or CYP705A3 or CYP82C4 or ROT3 or CYP81H1 or CYP81D5 or CYP81D4 or CYP81D3 or CYP81D2 or CYP81D8 or CYP81F3 or CYP81F4 or CYP91A2 or CYP77A9 or CYP77A4 or CYP78A7 or CYP86B1 or CYP71A15 or CYP71A14 or CYP71B11 or CYP71B12 or CYP71B13 or CYP71B14 or CYP81D1 or CYP71A16 or CYP96A4 or CYP81F2 or CYP71B10 or CYP86A1.
- Aniline + Oxygen_c -> Catechol + NH3_c in the cytosol. CYP78A8 (cytochrome P450, family 78, subfamily A, polypeptide 8); oxygen binding (EC 1.14.-.-), encoded by CYP78A8 or CYP86A4 or CYP77B1 or CYP71A18 or CYP71B28 or CYP71B29 or CYP78A5 or CYP71A12 or CYP71A13 or CYP71B16 or CYP71B17 or CYP71B19 or CYP71B21 or CYP71B22 or CYP71B23 or CYP71B3 or CYP71B24 or CYP71B25 or CYP71B4 or CYP71B26 or CYP71B34 or CYP71B35 or CYP71B36 or PAD3 or CYP71B38 or BT2 or CYP76G1 or CYP71B5 or CYP71B30P or CYP71B31 or CYP94D2 or CYP71A19 or CYP71A20 or CYP705A2 or CYP705A3 or CYP82C4 or ROT3 or CYP81H1 or CYP81D5 or CYP81D4 or CYP81D3 or CYP81D2 or CYP81D8 or CYP81F3 or CYP81F4 or CYP91A2 or CYP77A9 or CYP77A4 or CYP78A7 or CYP86B1 or CYP71A15 or CYP71A14 or CYP71B11 or CYP71B12 or CYP71B13 or CYP71B14 or CYP81D1 or CYP71A16 or CYP96A4 or CYP81F2 or CYP71B10 or CYP86A1.
- Nitrobenzene + Oxygen_c -> Catechol + Nitrite_c in the cytosol. CYP78A8 (cytochrome P450, family 78, subfamily A, polypeptide 8); oxygen binding (EC 1.14.-.-), encoded by CYP78A8 or CYP86A4 or CYP77B1 or CYP71A18 or CYP71B28 or CYP71B29 or CYP78A5 or CYP71A12 or CYP71A13 or CYP71B16 or CYP71B17 or CYP71B19 or CYP71B21 or CYP71B22 or CYP71B23 or CYP71B3 or CYP71B24 or CYP71B25 or CYP71B4 or CYP71B26 or CYP71B34 or CYP71B35 or CYP71B36 or PAD3 or CYP71B38 or BT2 or CYP76G1 or CYP71B5 or CYP71B30P or CYP71B31 or CYP94D2 or CYP71A19 or CYP71A20 or CYP705A2 or CYP705A3 or CYP82C4 or ROT3 or CYP81H1 or CYP81D5 or CYP81D4 or CYP81D3 or CYP81D2 or CYP81D8 or CYP81F3 or CYP81F4 or CYP91A2 or CYP77A9 or CYP77A4 or CYP78A7 or CYP86B1 or CYP71A15 or CYP71A14 or CYP71B11 or CYP71B12 or CYP71B13 or CYP71B14 or CYP81D1 or CYP71A16 or CYP96A4 or CYP81F2 or CYP71B10 or CYP86A1.
- Anthracene + Oxygen_c + 2 H+_c + 2 e- -> Anthracene-9,10-dihydrodiol in the cytosol. CYP78A8 (cytochrome P450, family 78, subfamily A, polypeptide 8); oxygen binding (EC 1.14.-.-), encoded by CYP78A8 or CYP86A4 or CYP77B1 or CYP71A18 or CYP71B28 or CYP71B29 or CYP78A5 or CYP71A12 or CYP71A13 or CYP71B16 or CYP71B17 or CYP71B19 or CYP71B21 or CYP71B22 or CYP71B23 or CYP71B3 or CYP71B24 or CYP71B25 or CYP71B4 or CYP71B26 or CYP71B34 or CYP71B35 or CYP71B36 or PAD3 or CYP71B38 or BT2 or CYP76G1 or CYP71B5 or CYP71B30P or CYP71B31 or CYP94D2 or CYP71A19 or CYP71A20 or CYP705A2 or CYP705A3 or CYP82C4 or ROT3 or CYP81H1 or CYP81D5 or CYP81D4 or CYP81D3 or CYP81D2 or CYP81D8 or CYP81F3 or CYP81F4 or CYP91A2 or CYP77A9 or CYP77A4 or CYP78A7 or CYP86B1 or CYP71A15 or CYP71A14 or CYP71B11 or CYP71B12 or CYP71B13 or CYP71B14 or CYP81D1 or CYP71A16 or CYP96A4 or CYP81F2 or CYP71B10 or CYP86A1.
- Anthracene-9,10-dihydrodiol -> 9,10-Dihydroxyanthracene + 2 H+_c in the cytosol. ketose-bisphosphate aldolase class-II family protein (EC 1.1.-.-), encoded by AT1G18270 or AT3G03330.

Genes: CYP78A8, CYP86A4, CYP77B1, CYP71A18, CYP71B28, CYP71B29, CYP78A5, CYP71A12, CYP71A13, CYP71B16, CYP71B17, CYP71B19, CYP71B21, CYP71B22, CYP71B23, CYP71B3, CYP71B24, CYP71B25, CYP71B4, CYP71B26, CYP71B34, CYP71B35, CYP71B36, PAD3, CYP71B38, BT2, CYP76G1, CYP71B5, CYP71B30P, CYP71B31, CYP94D2, CYP71A19, CYP71A20, CYP705A2, CYP705A3, CYP82C4, ROT3, CYP81H1, CYP81D5, CYP81D4, CYP81D3, CYP81D2, CYP81D8, CYP81F3, CYP81F4, CYP91A2, CYP77A9, CYP77A4, CYP78A7, CYP86B1, CYP71A15, CYP71A14, CYP71B11, CYP71B12, CYP71B13, CYP71B14, CYP81D1, CYP71A16, CYP96A4, CYP81F2, CYP71B10, CYP86A1, AT1G18270, AT3G03330